D-galactose 6-phosphate degradation in Lactococcus lactis subsp. lactis (Streptococcus lactis)

Class: Carbohydrate metabolism

Sub-pathway: D-tagatose 6-phosphate from D-galactose 6-phosphate
Step 1 of 1: Galactose-6-phosphate isomerase subunit LacA, gene lacA, UniProt P23494, EC 5.3.1.26
  aldehydo-D-galactose 6-phosphate = keto-D-tagatose 6-phosphate [RHEA:13033]
Step 1 of 1: Galactose-6-phosphate isomerase subunit LacB, gene lacB, UniProt P23495, EC 5.3.1.26
  aldehydo-D-galactose 6-phosphate = keto-D-tagatose 6-phosphate [RHEA:13033]
  Evidence for the pathway: by sequence model
